Class: catalytic receptor

Ligands:
1. Endogenous: cellular communication network factor 3 [CCN3] (binding; pKd 7.3; human; PMID 12695522)
2. volociximab (antibody, binding, selective; pKd 9.5; human; PMID 17786386, 18042290)
3. ATN-161 (inhibitor, inhibition; pKd 6.0; human; PMID 16985061)
4. risuteganib (inhibitor, inhibition, non-selective; human; PMID 32657172)

Target: integrin α5β1
Family: Integrins
Subunits: integrin, alpha 5 subunit (fibronectin receptor, alpha polypeptide)|integrin, beta 1 subunit (fibronectin receptor, beta polypeptide, antigen CD29 includes MDF2, MSK12)